Pathway figure: The molecular mechanism of iron-induced RPE C3 production involves ERK1/2, SMAD3, and C/EBPD signaling
Paper: Iron-induced Local Complement Component 3 (C3) Up-regulation via Non-canonical Transforming Growth Factor (TGF)-β Signaling in the Retinal Pigment Epithelium. Yafeng Li, et al. J Biol Chem. 2015 May 8;290(19):11918-11934. PMC4424331, F11
Text mining of the figure suggests these Homo sapiens genes: SMAD3, CEBPD, C3

Caption: The molecular mechanism of iron-induced RPE C3 production involves ERK1/2, SMAD3, and C/EBP-δ signaling. Increased intracellular iron (Fe3+) in RPE cells treated with FAC stimulates the phosphorylation of ERK1/2 followed by SMAD3 linker (Ser-213) phosphorylation (orange up arrow) in a non-canonical TGF-β pathway leading to up-regulation of C3, the central molecule of the complement cascade (the FAC-induced pathway is delineated by orange arrows). MEK1/2 inhibitor PD98059 and SMAD3 inhibitor SIS3 can block FAC-induced C3 up-regulation. FAC also results in decreased phosphorylation of SMAD3 C-terminal residues (Ser-423/425) at the SSVS motif (orange down arrow). Through SMAD3, FAC increases CEBPD mRNA and C/EBP-δ protein levels possibly by inducing CEBPD expression and relieving SMAD3-mediated inhibition at baseline (orange X over blue inhibitory line). The p-SMAD3 (Ser-213) complex remains extranuclear. In addition, FAC promotes the nuclear accumulation of C/EBP-δ protein. C/EBP-δ likely binds to the bZIP1 domain of the C3 promoter, inducing C3 expression. Once translated into protein, C3 is secreted and cleaved into C3a and C3b. Concurrently, Factor D catalyzes the activation of Factor B to form Bb and the cleavage product Factor Ba. Factors C3b and Bb together form the alternative pathway (AP) C3 convertase to amplify the activation of C3 by forming more C3b and C3a. The iron-induced non-canonical TGF-β pathway (orange) may cross-talk with the basal, canonical TGF-β pathway (blue; see “Discussion”), which is initiated by the binding of TGF-β ligand to the TGF-β receptor complex (types I and II) at the plasma membrane. Endogenous TGF-β binding maintains the phosphorylation levels of SMAD3 at both Ser-213 and Ser-423/425, ultimately acting as a negative regulator of basal C3 expression. Stimulatory arrows and inhibitory lines represent a functional link between the subsequent entities, not necessarily a direct interaction.
